glycolysis IV (plant cytosol)

Organism: Arabidopsis thaliana
Source: AraCyc 15.0

Reaction steps:
1. ATP + β-D-fructofuranose 6-phosphate => H+ + ADP + fructose 1,6-bisphosphate (EC 2.7.1.11; 6PFRUCTPHOS-RXN)
   enzyme: 6-phosphofructokinase, encoded by AT4G29220.1, AT5G56630.1, AT4G32840.1, AT4G26270.1, AT5G61580.1; evidence: computational, experimental, PMID 17485088
   enzyme: 6-phosphofructokinase, encoded by AT4G27600.1, AT1G06730.1, AT5G47810.1, AT2G22480.1, AT1G19600.1; evidence: computational
2. β-D-fructofuranose 6-phosphate + diphosphate => H+ + phosphate + fructose 1,6-bisphosphate (EC 2.7.1.90; 2.7.1.90-RXN)
   enzyme: pyrophosphate-dependent phosphofructokinase, encoded by AT1G76550.1, AT1G20950.1, AT1G12000.1, AT4G04040.1; evidence: computational
   enzyme: diphosphate-fructose-6-phosphate 1-phosphotransferase, encoded by AT4G08876.1; evidence: computational
3. fructose 1,6-bisphosphate <=> glycerone phosphate + D-glyceraldehyde 3-phosphate (EC 4.1.2.13; F16ALDOLASE-RXN)
   enzyme: fructose-bisphosphate aldolase, encoded by AT2G01140.1; located in mitochondrion, chloroplast; evidence: computational, experimental, PMID 15465053
   enzyme: fructose-bisphosphate aldolase, encoded by AT4G26520.1, AT4G26530.1; evidence: author statement, computational, PMID 16797112
   enzyme: fructose-bisphosphate aldolase, encoded by AT2G21330.1, AT4G38970.1; located in chloroplast, chloroplast stroma; evidence: computational
   enzyme: fructose-bisphosphate aldolase, encoded by AT5G03690.1, AT2G36460.1, AT3G52930.1; evidence: computational
   follows step 1
4. glycerone phosphate <=> D-glyceraldehyde 3-phosphate (EC 5.3.1.1; TRIOSEPISOMERIZATION-RXN)
   enzyme: triose-phosphate isomerase, encoded by AT3G55440.1; inhibited by glutathione disulfide; evidence: experimental, PMID 12881492
   enzyme: triose-phosphate isomerase, encoded by AT2G21170.1; located in chloroplast; evidence: computational, experimental, PMID 20097871
5. D-glyceraldehyde 3-phosphate + phosphate + NAD+ <=> H+ + 1,3-bisphospho-D-glycerate + NADH (EC 1.2.1.12; GAPOXNPHOSPHN-RXN)
   enzyme: glyceraldehyde-3-phosphate dehydrogenase (phosphorylating), encoded by GapC-2 (AT1G13440.1), CP12-2 (AT3G62410.1); evidence: computational
   enzyme: glyceraldehyde-3-phosphate dehydrogenase (phosphorylating), encoded by GapC-1 (AT3G04120.1); evidence: author statement, PMID 3055302
   enzyme: glyceraldehyde-3-phosphate dehydrogenase, encoded by GapA-1 (AT3G26650.1); located in chloroplast; evidence: author statement, computational, experimental, PMID 16258009, 3055302. Note: The A4-GADPH protein complex has a much lower affinity for NADH, but, this enzymatic activity is not subject to redox-mediated regulation and may potentially play a part in dark metabolism in chloroplasts [PMID 17031544, 4144055].
   enzyme: glyceraldehyde-3-phosphate dehydrogenase (NAD(H)-dependent, encoded by GapA-2 (AT1G12900.1) + GapB (AT1G42970.1), GapA-1 (AT3G26650.1) + GapB (AT1G42970.1); located in chloroplast; evidence: author statement, PMID 17031544. Note: The AB-GADPH protein complex has a much lower affinity for NADH, but, this enzymatic activity is not subject to redox-mediated regulation and may potentially play a part in dark metabolism in chloroplasts [PMID 17031544, 4144055].
   enzyme: glyceraldehyde-3-phosphate dehydrogenase (NAD(H)-dependent), encoded by GapA-2 (AT1G12900.1); located in chloroplast; evidence: author statement, PMID 17031544. Note: The A4-GADPH protein complex has a much lower affinity for NADH, but, this enzymatic activity is not subject to redox-mediated regulation and may potentially play a part in dark metabolism in chloroplasts [PMID 17031544, 4144055].
   enzyme: glyceraldehyde-3-phosphate dehydrogenase, encoded by GapCp-1 (AT1G79530.1), GapCp-2 (AT1G16300.1); located in plastid; evidence: experimental, PMID 19675149
   enzyme: glyceraldehyde 3-phosphate dehydrogenase, encoded by AT1G12900.5; evidence: computational
   follows step 3
6. 1,3-bisphospho-D-glycerate + ADP <=> 3-phospho-D-glycerate + ATP (EC 2.7.2.3; PHOSGLYPHOS-RXN)
   enzyme: phosphoglycerate kinase, encoded by PGK (AT1G79550.1); evidence: computational, PMID 10520454
   enzyme: phosphoglycerate kinase, encoded by AT3G12780.1, AT1G56190.1; evidence: computational
7. H2O + NADP+ + D-glyceraldehyde 3-phosphate => 2 H+ + 3-phospho-D-glycerate + NADPH (EC 1.2.1.9; 1.2.1.9-RXN)
   enzyme: glyceraldehyde 3-phosphate dehydrogenase, encoded by NP-GAPDH (AT2G24270.4); evidence: experimental, PMID 16927206
   enzyme: NADP-dependent glyceraldehyde-3-phosphate dehydrogenase, encoded by AT2G24270.2; evidence: computational
   follows step 4
8. 3-phospho-D-glycerate <=> 2-phospho-D-glycerate (EC 5.4.2.12; 3PGAREARR-RXN)
   enzyme: 2,3-bisphosphoglycerate-independent phosphoglycerate mutase, encoded by AT1G09780.1, AT3G08590.1; evidence: computational
   enzyme: AT3G30841, encoded by AT3G30841.1; evidence: computational
   enzyme: AT4G09520, encoded by AT4G09520.1; evidence: computational
   follows step 6
9. 2-phospho-D-glycerate <=> phosphoenolpyruvate + H2O (EC 4.2.1.11; 2PGADEHYDRAT-RXN)
   enzyme: enolase, encoded by AT2G36530.1; evidence: experimental, PMID 12032082
   enzyme: phosphopyruvate hydratase, encoded by AT1G74030.1; located in plastid; evidence: computational, experimental, PMID 19223001
   enzyme: phosphopyruvate hydratase, encoded by AT2G29560.1; evidence: computational
10. H+ + phosphoenolpyruvate + ADP => pyruvate + ATP (EC 2.7.1.40; PEPDEPHOS-RXN; location: chloroplast stroma, cytosol)
   enzyme: pyruvate kinase, encoded by PKp1 (AT3G22960.1) + PKp3 (AT1G32440.1); cofactors: Mg2+, K+; activated by D-gluconate 6-phosphate; inhibited by L-glutamate, oxalate; Km ADP 303.6 µM, phosphoenolpyruvate 118.6 µM; located in chloroplast stroma; evidence: experimental, PMID 17557808
   enzyme: pyruvate kinase, encoded by AT3G04050.1, AT3G25960.1, AT3G49160.1, AT3G55650.1, AT3G55810.1, AT5G08570.1, AT2G36580.1, AT3G52990.1, AT5G63680.1, AT4G26390.1, AT5G56350.1; evidence: computational
   enzyme: pyruvate kinase, encoded by PKp1 (AT3G22960.1) + PKp2 (AT5G52920.1); cofactors: Mg2+, K+; Km ADP 113.9 µM, phosphoenolpyruvate 75.1 µM; located in chloroplast stroma; evidence: experimental, PMID 17557808

Genes (58): PFK1, NARA5, PFK7, AT1G06730, PFK2, PFK5, PFK6, PFK3, PFK4, AT1G19600, AT1G76550, AT4G08876, AT1G20950, AT1G12000, MEE51, PDE345, FBA7, FBA1, FBA4, FBA2, FBA6, FBA8, FBA5, TPI, TIM, GAPC2, GAPC1, GAPA, GAPA-2, GAPB, GAPCP-1, GAPCP-2, CP12-2, PGK, PGK1, AT1G56190, ALDH11A3, iPGAM1, AT3G30841, iPGAM2, AT4G09520, LOS2, ENO1, ENOC, PKP-ALPHA, PKp3, AT3G04050, AT3G25960, AT3G49160, PKP-BETA1, AT3G55650, AT3G55810, AT5G08570, AT2G36580, AT3G52990, AT5G63680, AT4G26390, AT5G56350

Identifier: PWY-1042
Synonyms: glycolysis 4
Pathway class: Glycolysis
Linked pathways: glycerone phosphate -> Calvin-Benson-Bassham cycle; 3-phospho-D-glycerate -> glycolysis I (from glucose 6-phosphate); pyruvate -> pyruvate decarboxylation to acetyl CoA; β-D-fructofuranose 6-phosphate -> sucrose degradation III (sucrose invertase)
Evidence: author statement, experimental
References: PMID 1328248, 2840062, 12953116, 15134745

Summary:
General Information:

Glycolysis is the 'central' metabolic pathway that can be found, if at least in part, in all organisms. Glycolysis has evolved as a catabolic anaerobic pathway that fulfills two essential functions: i) it oxidizes hexoses to generate ATP, reductants and pyruvate, and ii) it is an amphibolic pathway (pathway that involves both catabolism and anabolism) because it can reversibly produce hexoses from various low-molecular weight molecules. In plants, glycolysis is the predominant pathway fueling respiration (see TCA cycle II (plants and fungi)) because, unlike animal mitochondria, plant mitochondria rarely respire fatty acids. In plants, this pathway occurs in two different subcellular locations: the cytosol and plastids, which are the sites of sucrose degradation III (sucrose invertase) and starch degradation, respectively. Whereas the plastidic glycolysis pathway (see glycolysis I (from glucose 6-phosphate)) is identical to the conventional microbial glycolysis, the cytosolic pathway (i.e. this pathway) is slightly modified. These pathways can interact with one another though the action of highly selective transporters present in the inner plastid envelope. In chloroplasts in the dark, as well as in plastids of nonphotosynthetic tissues, the primary function of glycolysis I (from glucose 6-phosphate) is the degradation of starch to generate carbon skeletons, reductants and ATP for anabolic pathways such as that of fatty acid biosynthesis initiation I via pyruvate decarboxylation to acetyl CoA. In the cytosol, the same products are generated from the degradation of sucrose via glycolysis IV (plant cytosol). In developing oil seeds, phosphoenoylpyruvate derived from glycolysis IV (plant cytosol) is transported from the cytosol to plastids, where it is further converted to pyruvate then acetyl-CoA to fuel fatty acid and oil biosynthesis[PMID 17892448, 17557808].

In the cytosol, there are two alternative reactions to the plasticid pathway: EC 2.7.1.90 and EC 1.2.1.9. The former represents an alternative to EC 2.7.1.11; this reaction utilizes diphosphate rather than ATP to convert β-D-fructofuranose 6-phosphate to fructose 1,6-bisphosphate. The plant cytosol lacks soluble inorganic alkaline pyrophosphatases (PPiases) and, consequently, contains higher concentrations of diphosphate (up to 0.3 mM ). It has been proposed that the utilization of pyrophosphate rather than that of ATP in glycolysis is favored under nutritional Pi deprivation or oxygen deficiency [PMID 15012287]. The latter reaction, EC 1.2.1.9, provides a bypass between D-glyceraldehyde 3-phosphate and 3-phospho-D-glycerate, which allows for their conversion without phosphorylation by a non-phosphorylating glyceraldehyde 3-P dehydrogenase [PMID 15012287, 16927206]. This reaction produces NADPH but not ATP.

Note on the sucrose-starch relationship: Sucrose and starch biosyntheses are compartmentalized. Sucrose is synthesized in the cytosol, whereas starch is produced in the plastids. The two metabolic route intersect however at the level of 3-phospho-D-glycerate, which can be translocated across the chloroplast membrane via a 3PGA/Pi translocator.
